Biotransformation rule bt0205: 3-Oxoadipyl-CoA derivative -> Succinyl-CoA derivative + Acetyl-CoA (EAWAG-BBD)

2-Chloro-3-oxoadipate derivative -> Succinate derivative + Chloroacetate
Aerobic Likelihood: Likely
EAWAG-BBD Reaction(s):
- 2-Chloro-3-oxoadipate ([O-]C(=O)CCC(=O)C(Cl)C([O-])=O) + H2O => Chloroacetate ([O-]C(=O)CCl) + Succinate ([O-]C(=O)CCC([O-])=O) + H+; catalysed by 2-chloro-3-oxoadipate hydrolase (EC 3.7.1.-); reference: Reineke W, Knackmuss HJ. Annu Rev Microbiol (1988) 42: 263-87.
- 3-Oxoadipyl-CoA (CC(C)(COP(O)(=O)OP(O)(=O)OCC1OC(C(O)C1OP(O)(O)=O)n1cnc2c(N)ncnc12)C(O)C(=O)NCCC(=O)NCCSC(=O)CC(=O)CCC([O-])=O) + CoA => Acetyl-CoA (CC(=O)SCCNC(=O)CCNC(=O)C(O)C(C)(C)COP(O)(=O)OP(O)(=O)OCC1OC(C(O)C1OP(O)(O)=O)n1cnc2c(N)ncnc12) + Succinyl-CoA (CC(C)(COP(O)(=O)OP(O)(=O)OCC1OC(C(O)C1OP(O)(O)=O)n1cnc2c(N)ncnc12)C(O)C(=O)NCCC(=O)NCCSC(=O)CCC([O-])=O); catalysed by acetyl-CoA C-acyltransferase (EC 2.3.1.16); reference: Gobel M, Kassel-Cati K, Schmidt E, Reineke W. J Bacteriol (2002) 184(1): 216-23.
Comments:
The reaction for the nonchlorinated substrate requires CoA. This may also be true for the chlorinated substrate. This rule is part of the intradiol ring cleavage super rule.